Arabinose Metabolism in Saccharomyces cerevisiae
Subsystem of Szappanos2011_GeneticInteractionNetwork_YeastMetabolism (BioModels MODEL1107190000), a genome-scale metabolic model of Saccharomyces cerevisiae. It holds 3 reactions and 3 genes.

1. D arabinose 1 dehydrogenase NADP (ARAB1D2), EC 1.1.1.117
   D Arabinose + Nicotinamide adenine dinucleotide phosphate -> D Arabinono 1 4 lactone + H + Nicotinamide adenine dinucleotide phosphate reduced  (cytosol)
   Genes: ARA1

2. D arabinono 1 4 lactone oxidase (ARAB14LO), EC 1.1.3.37
   D Arabinono 1 4 lactone + O2 <-> D erythro Ascorbate + Hydrogen peroxide  (cytosol)
   Genes: ALO1

3. arabinose reductase (ARABR), EC 1.1.1.21
   L Arabinose + H + Nicotinamide adenine dinucleotide phosphate reduced -> L Arabinitol + Nicotinamide adenine dinucleotide phosphate  (cytosol)
   Genes: GRE3